Transcriptional regulation of GRINA and its role in cell survival
Deciphering GRINA/Lifeguard1: Nuclear Location, Ca2+ Homeostasis and Vesicle Transport. Víctor Jiménez-González, et al. Int J Mol Sci. 2019 Aug;20(16):4005. PMC6719933, F4

Transcriptional regulation of GRINA and its role in cell survival. (1) Upon ER stress the unfolded protein response is triggered. (2) The activated PERK arm allows the synthesis of the transcription factor ATF4, (3) which now can enter the nucleus and promote the transcription of GRINA. (4) Also, the vitamin D-VDR complex has been shown to enhance the expression of GRINA. (5) As a result, GRINA is synthesized (6) and able to interact with TMBIM6 to synergistically inhibit the release of Ca2+ by inositol triphosphate receptors (IP3Rs) towards the cytosol, thus suppressing the intrinsic apoptosis pathway.

Text mining of the figure suggests these Homo sapiens genes: VDR, ATF4, TMBIM6, GRINA
